aspartate biosynthesis

Organism: Homo sapiens
Source: HumanCyc 17.1

Steps:
1. L-glutamate + oxaloacetate <=> 2-oxoglutarate + L-aspartate (EC 2.6.1.1; ASPAMINOTRANS-RXN)
   enzyme: aspartate aminotransferase, encoded by GOT1; located in cytosol; evidence: experimental, PMID 7460273. Note: Aspartate aminotransferase catalyzes the reversible transfer of an amino group to α-ketoglutarate, forming glutamate and oxaloacetate. This enzyme requires pyridoxal 5'-phosphate as a cofactor, which is covalently bound to the ε amino group of a lysyl residue on the enzyme. The reaction occurrs in two stages. The amino group of aspartate is transferred to the enzyme, aminating it and producing the corresponding keto acid, oxaloacetate. The amino group is then transferred to the accepting keto acid α-ketoglutarate, regenerating the enzyme and forming the amino acid product glutamate. The reaction uses a Ping Pong Bi Bi mechanism.. Aspartate aminotransferase has been purified and characterized from archaea, bacteria and eukaryota. In eukaryotes, this enzyme is present in most cells and occurrs as distinct cytosolic and mitochondrial isoforms. In humans, the cytosolic isoform is encoded by gene GOT1, and the mitochondrial isoform is encoded by GOT2. Both isoforms participate in the malate-aspartate shuttle (see pathway aspartate degradation II). The level of aspartate transaminase in serum is one of the indicators of disorders causing tissue damage (in [PMID 7460273]). The mammalian enzyme is generally a homodimer, although this could not be verified in the literature for the Homo sapiens liver enzyme. Aspartate aminotransferase purified from human liver showed isoelectric microheterogeneity, with pI values at 5.22, 5.42, and 5.62 [PMID 7460273]. The cytosolic enzyme has also been purified from human placenta and its kinetic properties characterized, although no subunit structure was reported [PMID 7719646]
   enzyme: Putative aspartate aminotransferase, cytoplasmic 2, encoded by GOT1L1
   enzyme: aspartate aminotransferase, gene not recorded
   enzyme: Aspartate aminotransferase, mitochondrial, encoded by GOT2; located in mitochondrion

Genes (3): GOT1, GOT1L1, GOT2

Identifier: ASPARTATESYN-PWY
Synonyms: aspartate biosynthesis and degradation
Pathway class: L-aspartate Biosynthesis
Evidence: computational, experimental
References: PMID 2225456
